geranyl-diphosphate diphosphate-lyase [cyclizing, (-)-endo-fenchol-forming]
KEGG reaction R02004

Equation
Geranyl diphosphate + H2O <=> (-)-endo-Fenchol + Diphosphate

Compounds
- H2O (C00001, H2O)
- Diphosphate (C00013, H4P2O7)
- Geranyl diphosphate (C00341, C10H20O7P2)
- (-)-endo-Fenchol (C02344, C10H18O)

Substrate-product pairs
- Geranyl diphosphate / (-)-endo-Fenchol (RC00634)

Pathways
- Monoterpenoid biosynthesis (map00902)
- Biosynthesis of secondary metabolites (map01110)

Enzymes
- 4.6.1.9 Transferred to (EC 4.2.3.10)

Orthologs
- (-)-endo-fenchol synthase (K15097)

Cross-references
- RHEA: 20568
